Organism: Homo sapiens
Source: CollecTRI2
Regulator class: candidate transcription cofactor
Content: signed links from curated resources and from text mining of abstracts (ExTRI2); counts in brackets are statements of an increase or a decrease

Activated targets (11):
- BCL2 (BCL2 apoptosis regulator): ExTRI2; PMID 34264680
- CDC42 (cell division cycle 42): ExTRI2; PMID 34183772
- CFTR (CF transmembrane conductance regulator): ExTRI2 (5 up, 1 down); PMID 16469739, 10075921, 31408507, 32144307
- CXCL10 (C-X-C motif chemokine ligand 10): ExTRI2; PMID 37977037
- GORASP1 (golgi reassembly stacking protein 1): ExTRI2; PMID 30566031
- HSPA8 (heat shock protein family A (Hsp70) member 8): ExTRI2 (2 up, 0 down); PMID 18684711, 17760891
- IL10 (interleukin 10): ExTRI2; PMID 20127215
- IL6 (interleukin 6): ExTRI2; PMID 20127215
- MMP9 (matrix metallopeptidase 9): ExTRI2; PMID 37977037
- OTC (ornithine transcarbamylase): ExTRI2; PMID 9192730
- RAC1 (Rac family small GTPase 1): ExTRI2; PMID 34183772

Repressed targets (2):
- ATXN1 (ataxin 1): ExTRI2; PMID 10434309
- MAPT (microtubule associated protein tau): ExTRI2 (0 up, 2 down); PMID 22343013

Regulator: DNAJA1 (DnaJ heat shock protein family (Hsp40) member A1)
